Pathway: L-histidine biosynthesis
Organism: Methylobacterium sp. (strain 4-46)

Class: Amino-acid biosynthesis

Sub-pathway: L-histidine from 5-phospho-alpha-D-ribose 1-diphosphate
Step 2 of 9: Phosphoribosyl-ATP pyrophosphatase, gene hisE (M446_6789), UniProt B0UHR4, EC 3.6.1.31
  1-(5-phospho-beta-D-ribosyl)-ATP + H2O = 1-(5-phospho-beta-D-ribosyl)-5'-AMP + diphosphate + H(+) [RHEA:22828]
  Location: Cytoplasm
  Evidence for the pathway: by sequence model
Step 4 of 9: 1-(5-phosphoribosyl)-5-[(5-phosphoribosylamino)methylideneamino] imidazole-4-carboxamide isomerase, gene hisA (M446_6791), UniProt B0UHR6, EC 5.3.1.16
  1-(5-phospho-beta-D-ribosyl)-5-[(5-phospho-beta-D-ribosylamino)methylideneamino]imidazole-4-carboxamide = 5-[(5-phospho-1-deoxy-D-ribulos-1-ylimino)methylamino]-1-(5-phospho-beta-D-ribosyl)imidazole-4-carboxamide [RHEA:15469]
  Location: Cytoplasm
  Evidence for the pathway: by sequence model
Step 5 of 9: Imidazole glycerol phosphate synthase subunit HisF, gene hisF (M446_6790), UniProt B0UHR5, EC 4.3.2.10
  5-[(5-phospho-1-deoxy-D-ribulos-1-ylimino)methylamino]-1-(5-phospho-beta-D-ribosyl)imidazole-4-carboxamide + L-glutamine = D-erythro-1-(imidazol-4-yl)glycerol 3-phosphate + 5-amino-1-(5-phospho-beta-D-ribosyl)imidazole-4-carboxamide + L-glutamate + H(+) [RHEA:24793]
  Location: Cytoplasm
  Function: IGPS catalyzes the conversion of PRFAR and glutamine to IGP, AICAR and glutamate. The HisF subunit catalyzes the cyclization activity that produces IGP and AICAR from PRFAR using the ammonia provided by the HisH subunit.
  Evidence for the pathway: by sequence model
Step 7 of 9: Histidinol-phosphate aminotransferase, gene hisC (M446_5257), UniProt B0UN04, EC 2.6.1.9
  L-histidinol phosphate + 2-oxoglutarate = 3-(imidazol-4-yl)-2-oxopropyl phosphate + L-glutamate [RHEA:23744]
  Cofactors: pyridoxal 5'-phosphate
  Evidence for the pathway: by sequence model
